L-Glyceraldehyde
KEGG compound C02426
Also called: L-2,3-Dihydroxypropionaldehyde; L-2,3-Dihydroxypropanal; L-Glycerose; L-Aldotriose

Properties:
- Formula: C3H6O3
- Exact mass: 90.0317
- Mol weight: 90.08

Reactions:
- 2-Dehydro-3-deoxy-L-galactonate <=> Pyruvate + L-Glyceraldehyde (R10550, EC 4.1.2.54)
- L-Glyceraldehyde + NADPH + H+ <=> Glycerol + NADP+ (R10563, EC 1.1.1.372)

Pathways:
- Pentose and glucuronate interconversions (map00040)
- Metabolic pathways (map01100)
- Microbial metabolism in diverse environments (map01120)

Modules:
- Galacturonate degradation, fungi, galacturonate => glycerol (M00630)

Classification:
- Compounds with biological roles > Carbohydrates > Monosaccharides > Aldoses

Cross-references:
- CAS: 497-09-6
- PubChem: 5454
- ChEBI: 27975
- PDB-CCD: GXV[PDBj]
- J-GLOBAL: J9.120K
